iBWG_1329: Inorganic Ion Transport and Metabolism
Organism: Escherichia coli BW2952
117 reactions and 79 genes.

1. Silver transport out via proton antiport
   Silver [cytosol] + H+ [extracellular space] => Silver [extracellular space] + H+ [cytosol]
   Genes: BWG_RS02495 and BWG_RS02500 and BWG_RS02505 and BWG_RS02510

2. Aerobactin reductase
   2 Aerobactin + FADH2 => 2 Aerobactin minus Fe3 + FAD + 2 Fe2+ + 2 H+  (cytosol)

3. Aerobactin secretion (to periplasm)
   Aerobactin minus Fe3 [cytosol] + H+ [periplasm] => Aerobactin minus Fe3 [periplasm] + H+ [cytosol]

4. Iron (Fe+2) transport out via proton antiport (periplasm)
   Fe2+ [cytosol] + H+ [periplasm] => Fe2+ [periplasm] + H+ [cytosol]
   Genes: BWG_RS19805

5. Iron (+2) transport in via permease (no H+)
   Fe2+ [periplasm] => Fe2+ [cytosol]
   Genes: BWG_RS15230

6. Ferroxidase, EC 1.16.3.1
   4 Fe2+ + 4 H+ + O2 => 4 Iron (Fe3+) + 2 H2O  (periplasm)
   Genes: BWG_RS00625

7. Iron (III) transport via ABC system (periplasm to cytoplasm), EC 3.6.3.30
   ATP [cytosol] + Iron (Fe3+) [periplasm] + H2O [cytosol] => ADP [cytosol] + Iron (Fe3+) [cytosol] + H+ [cytosol] + Phosphate [cytosol]

8. Iron (II) transport via ABC system (periplasm)
   ATP [cytosol] + Fe2+ [periplasm] + H2O [cytosol] => ADP [cytosol] + Fe2+ [cytosol] + H+ [cytosol] + Phosphate [cytosol]
   Genes: BWG_RS17120

9. Iron (II) transport in via proton symport (periplasm)
   Fe2+ [periplasm] + H+ [periplasm] => Fe2+ [cytosol] + H+ [cytosol]
   Genes: BWG_RS11915

10. Aerobactin reductase
   2 Aerobactin + Reduced FMN => 2 Aerobactin minus Fe3 + 2 Fe2+ + FMN + 2 H+  (cytosol)

11. Aerobactin reductase
   2 Aerobactin + Reduced riboflavin => 2 Aerobactin minus Fe3 + 2 Fe2+ + 2 H+ + Riboflavin  (cytosol)

12. Aerobactin Fe-loading reaction (spontaneous)
   Aerobactin minus Fe3 + Iron (Fe3+) => Aerobactin  (extracellular space)
   Genes: none (spontaneous)

13. Calcium (Ca+2) transport out via proton antiport (periplasm)
   Calcium [cytosol] + H+ [periplasm] => Calcium [periplasm] + H+ [cytosol]
   Genes: BWG_RS05780

14. Calcium / sodium antiporter (1:1)
   Calcium [cytosol] + Sodium [periplasm] <=> Calcium [periplasm] + Sodium [cytosol]
   Genes: BWG_RS16020

15. Coprogen(Fe(III)) reductase
   2 Coprogen + FADH2 => 2 Coprogen unloaded (no Fe(III)) + FAD + 2 Fe2+ + 2 H+  (cytosol)

16. Coprogen unloaded secretion
   Coprogen unloaded (no Fe(III)) [cytosol] + H+ [periplasm] => Coprogen unloaded (no Fe(III)) [periplasm] + H+ [cytosol]

17. Coprogen unloaded secretion (extracellular)
   Coprogen unloaded (no Fe(III)) [periplasm] + H+ [periplasm] => Coprogen unloaded (no Fe(III)) [extracellular space] + H+ [cytosol]

18. Coprogen Fe-loading reaction (spontaneaous)
   Coprogen unloaded (no Fe(III)) + Iron (Fe3+) => Coprogen  (extracellular space)
   Genes: none (spontaneous)

19. Coprogen(Fe(III)) reductase
   2 Coprogen + Reduced FMN => 2 Coprogen unloaded (no Fe(III)) + 2 Fe2+ + FMN + 2 H+  (cytosol)

20. Coprogen(Fe(III)) reductase
   2 Coprogen + Reduced riboflavin => 2 Coprogen unloaded (no Fe(III)) + 2 Fe2+ + 2 H+ + Riboflavin  (cytosol)

21. Chloride transport out via proton antiport (2:1) (periplasm)
   2 Chloride [periplasm] + H+ [cytosol] => 2 Chloride [cytosol] + H+ [periplasm]
   Genes: BWG_RS00790 or BWG_RS07790

22. Copper (Cu +1) ABC transporter (periplasm), EC 3.6.3.54
   ATP [cytosol] + Cu+ [cytosol] + H2O [cytosol] => ADP [cytosol] + Cu+ [periplasm] + H+ [cytosol] + Phosphate [cytosol]
   Genes: copA [BWG_RS02030]

23. Cuprous Oxidase (Cu+1), EC 1.16.3
   4 Cu+ + 4 H+ + O2 => 4 Copper + 2 H2O  (periplasm)
   Genes: BWG_RS00625

24. Copper transport in via permease (no H+)
   Copper [periplasm] => Copper [cytosol]
   Genes: BWG_RS15230

25. Copper (Cu+2) ABC transporter (periplasm), EC 3.6.3.4
   ATP [cytosol] + Copper [cytosol] + H2O [cytosol] => ADP [cytosol] + Copper [periplasm] + H+ [cytosol] + Phosphate [cytosol]
   Genes: zntA [BWG_RS17425]

26. Cyanide sulfurtransferase (periplasmic), EC 2.8.1.1
   Hydrogen cyanide + Thiosulfate => H+ + Sulfite + Thiocyanate  (periplasm)
   Genes: BWG_RS06305

27. Ferrichrome transport via ABC system (periplasm), EC 3.6.3.34
   ATP [cytosol] + Ferrichrome [periplasm] + H2O [cytosol] => ADP [cytosol] + Ferrichrome [cytosol] + H+ [cytosol] + Phosphate [cytosol]
   Genes: BWG_RS00780 and BWG_RS00770 and BWG_RS00775

28. Ferrichrome reductase
   FADH2 + 2 Ferrichrome => FAD + 2 Fe2+ + 2 Ferrichrome minus Fe(III) + 2 H+  (cytosol)

29. Ferrichrome (minus Fe) secretion (to periplasm)
   Ferrichrome minus Fe(III) [cytosol] + H+ [periplasm] => Ferrichrome minus Fe(III) [periplasm] + H+ [cytosol]

30. Ferrichrome (minus Fe) secretion (to extracellular)
   Ferrichrome minus Fe(III) [periplasm] + H+ [periplasm] => Ferrichrome minus Fe(III) [extracellular space] + H+ [cytosol]

31. Ferrichrome Fe(III)-loading reaction (spontaneous)
   Iron (Fe3+) + Ferrichrome minus Fe(III) => Ferrichrome  (extracellular space)
   Genes: none (spontaneous)

32. Ferrichrome reductase
   2 Ferrichrome + Reduced FMN => 2 Fe2+ + 2 Ferrichrome minus Fe(III) + FMN + 2 H+  (cytosol)

33. Ferrichrome reductase
   2 Ferrichrome + Reduced riboflavin => 2 Fe2+ + 2 Ferrichrome minus Fe(III) + 2 H+ + Riboflavin  (cytosol)

34. Ferric-dicitrate transport via ABC system (periplasm)
   ATP [cytosol] + Fe(III)hydroxamate [periplasm] + H2O [cytosol] => ADP [cytosol] + Fe(III)hydroxamate [cytosol] + H+ [cytosol] + Phosphate [cytosol]
   Genes: BWG_RS00780 and BWG_RS00770 and BWG_RS00775

35. Fe(III)hydroxamate reductase
   FADH2 + 2 Fe(III)hydroxamate => FAD + 2 Fe2+ + 2 Fe(III)hydoxamate, unloaded + 2 H+  (cytosol)

36. Fe(III)hydroxamate unloaded secretion
   Fe(III)hydoxamate, unloaded [cytosol] + H+ [periplasm] => Fe(III)hydoxamate, unloaded [periplasm] + H+ [cytosol]

37. Fe(III)hydroxamate unloaded secretion (extracellular)
   Fe(III)hydoxamate, unloaded [periplasm] + H+ [periplasm] => Fe(III)hydoxamate, unloaded [extracellular space] + H+ [cytosol]

38. Fe(III) hydroxamate Fe-loading reaction (spontaneaous)
   Iron (Fe3+) + Fe(III)hydoxamate, unloaded => Fe(III)hydroxamate  (extracellular space)
   Genes: none (spontaneous)

39. Fe(III)hydroxamate reductase
   2 Fe(III)hydroxamate + Reduced FMN => 2 Fe2+ + 2 Fe(III)hydoxamate, unloaded + FMN + 2 H+  (cytosol)

40. Fe(III)hydroxamate reductase
   2 Fe(III)hydroxamate + Reduced riboflavin => 2 Fe2+ + 2 Fe(III)hydoxamate, unloaded + 2 H+ + Riboflavin  (cytosol)

41. Ferroxamine transport via ABC system (periplasm)
   ATP [cytosol] + Generic ferrioxamine-Fe-III [periplasm] + H2O [cytosol] => ADP [cytosol] + Generic ferrioxamine-Fe-III [cytosol] + H+ [cytosol] + Phosphate [cytosol]
   Genes: BWG_RS00780 and BWG_RS00770 and BWG_RS00775

42. Ferroxamine reductase
   FADH2 + 2 Generic ferrioxamine-Fe-III => FAD + 2 Fe2+ + 2 Ferroxamine minus Fe(3) + 2 H+  (cytosol)
   Genes: BWG_RS22565

43. Ferroxamine (minus Fe3) secretion (to periplasm)
   Ferroxamine minus Fe(3) [cytosol] + H+ [periplasm] => Ferroxamine minus Fe(3) [periplasm] + H+ [cytosol]

44. Ferroxamine (minus Fe3) secretion (to extracellular)
   Ferroxamine minus Fe(3) [periplasm] + H+ [periplasm] => Ferroxamine minus Fe(3) [extracellular space] + H+ [cytosol]

45. Ferroxamine Fe3-loading reaction (spontaneous)
   Iron (Fe3+) + Ferroxamine minus Fe(3) => Generic ferrioxamine-Fe-III  (extracellular space)
   Genes: none (spontaneous)

46. Ferroxamine reductase
   2 Generic ferrioxamine-Fe-III + Reduced FMN => 2 Fe2+ + 2 Ferroxamine minus Fe(3) + FMN + 2 H+  (cytosol)
   Genes: BWG_RS22565

47. Ferroxamine reductase
   2 Generic ferrioxamine-Fe-III + Reduced riboflavin => 2 Fe2+ + 2 Ferroxamine minus Fe(3) + 2 H+ + Riboflavin  (cytosol)
   Genes: BWG_RS22565

48. Enterochelin transport (secretion periplasm)
   Enterochelin [periplasm] + H+ [periplasm] => Enterochelin [extracellular space] + H+ [cytosol]
   Genes: BWG_RS15205

49. Enterobactin Fe(III) binding (spontaneous)
   Enterochelin + Iron (Fe3+) => Fe-enterobactin  (extracellular space)
   Genes: none (spontaneous)

50. FMNH2-dependent monooxygenase, EC 1.14.14.5
   Reduced FMN + Isethionic acid + O2 => FMN + Glycolaldehyde + H2O + H+ + Sulfite  (cytosol)
   Genes: BWG_RS04385

51. FMNH2-dependent monooxygenase (methanesulfonate), EC 1.14.14.34, 1.14.14.5
   Reduced FMN + Methanesulfonate + O2 => Formaldehyde + FMN + H2O + H+ + Sulfite  (cytosol)
   Genes: BWG_RS04385

52. Fe-enterobactin transport via ABC system (periplasm), EC 3.6.3.34
   ATP [cytosol] + Fe-enterobactin [periplasm] + H2O [cytosol] => ADP [cytosol] + Fe-enterobactin [cytosol] + H+ [cytosol] + Phosphate [cytosol]
   Genes: BWG_RS02610 and BWG_RS02590 and BWG_RS02600 and BWG_RS02595

53. Fe-enterobactin reduction (Fe(III)-unloading)
   2 Fe-enterobactin + Reduced FMN => 2 Enterochelin + 2 Fe2+ + FMN + 2 H+  (cytosol)

54. Enterochelin Esterase, EC 3.1.1
   Enterochelin + 3 H2O => 3 2,3-dihydroxybenzoylserine + 3 H+  (cytosol)
   Genes: BWG_RS02570

55. Enterobactin hydrolase
   Enterochelin + H2O => 2-3-dihydroxybenzoylserine trimer  (cytosol)
   Genes: BWG_RS02570

56. Fe-enterobactin reduction (Fe(III)-unloading)
   2 Fe-enterobactin + Reduced riboflavin => 2 Enterochelin + 2 Fe2+ + 2 H+ + Riboflavin  (cytosol)

57. Fe-enterobactin reduction (Fe(III)-unloading)
   FADH2 + 2 Fe-enterobactin => 2 Enterochelin + FAD + 2 Fe2+ + 2 H+  (cytosol)

58. Enterochelin Esterase (Fe containing)
   Fe-enterobactin + 3 H2O => 3 2,3-dihydroxybenzoylserine + Iron (Fe3+) + 3 H+  (cytosol)
   Genes: BWG_RS02570

59. FMNH2-dependent monooxygenase (ethanesulfonate)
   Ethanesulfonate + Reduced FMN + O2 => Acetaldehyde + FMN + H2O + H+ + Sulfite  (cytosol)
   Genes: BWG_RS04385

60. FMNH2-dependent monooxygenase (butanesulfonate), EC 1.14.14.5
   Butanesulfonate + Reduced FMN + O2 => Butanal + FMN + H2O + H+ + Sulfite  (cytosol)
   Genes: BWG_RS04385

61. FMNH2-dependent monooxygenase (sulfoacetate)
   Reduced FMN + O2 + Sulfoacetate => FMN + Glyoxylate + H2O + H+ + Sulfite  (cytosol)
   Genes: BWG_RS04385

62. Iron transport from ferric-dicitrate via ABC system (periplasm)
   ATP [cytosol] + Fe(III)dicitrate [periplasm] + H2O [cytosol] => ADP [cytosol] + 2 Citrate [cytosol] + Iron (Fe3+) [cytosol] + H+ [cytosol] + Phosphate [cytosol]
   Genes: fecB [BWG_RS22105] and fecC [BWG_RS22100] and fecD [BWG_RS22095] and BWG_RS22090

63. Ferric 2,3-dihydroxybenzoylserine transport via ABC system (periplasm)
   ATP [cytosol] + Ferric 2,3-dihydroxybenzoylserine [periplasm] + H2O [cytosol] => ADP [cytosol] + Ferric 2,3-dihydroxybenzoylserine [cytosol] + H+ [cytosol] + Phosphate [cytosol]
   Genes: BWG_RS02610 and BWG_RS02590 and BWG_RS02600 and BWG_RS02595

64. Release of Fe(III) from ferric 2,3-dihydroxybenzoylserine
   Ferric 2,3-dihydroxybenzoylserine => 2,3-dihydroxybenzoylserine + Iron (Fe3+)  (cytosol)

65. Hydrogen sulfide oxidation
   Hydrogen sulfide + 2 O2 => 2 H+ + Sulfate  (cytosol)

66. Mercury (Hg+2) ABC transporter (periplasm)
   ATP [cytosol] + H2O [cytosol] + Mercury charged 2 [cytosol] => ADP [cytosol] + H+ [cytosol] + Mercury charged 2 [periplasm] + Phosphate [cytosol]
   Genes: zntA [BWG_RS17425]

67. Mercury (Hg+2) transport out via proton antiport (periplasm)
   H+ [periplasm] + Mercury charged 2 [cytosol] => H+ [cytosol] + Mercury charged 2 [periplasm]
   Genes: BWG_RS19805

68. Magnesium (Mg+2) transport in/out via proton antiport (periplasm)
   2 H+ [cytosol] + Magnesium [periplasm] <=> 2 H+ [periplasm] + Magnesium [cytosol]

69. Magnesium (+2) transport in via diffusion
   Magnesium [periplasm] => Magnesium [cytosol]
   Genes: BWG_RS19295

70. Nitrious oxide transport (diffusion)
   Nitrous oxide [periplasm] <=> Nitrous oxide [cytosol]
   Genes: none (spontaneous)

71. Magnesium (Mg+2) ABC transporter (ubtake, periplasm), EC 3.6.3.2
   ATP [cytosol] + H2O [cytosol] + Magnesium [periplasm] => ADP [cytosol] + H+ [cytosol] + Magnesium [cytosol] + Phosphate [cytosol]
   Genes: BWG_RS21860

72. NO transport (diffusion)
   Nitric oxide [periplasm] <=> Nitric oxide [cytosol]
   Genes: none (spontaneous)

73. Ammonia reversible transport (periplasm)
   Ammonium [periplasm] <=> Ammonium [cytosol]
   Genes: BWG_RS01865 (can also be spontaneous)

74. Sodium proton antiporter (H:NA is 2) (periplasm)
   2 H+ [periplasm] + Sodium [cytosol] => 2 H+ [cytosol] + Sodium [periplasm]
   Genes: nhaA [BWG_RS00090]

75. Sodium transport out via proton antiport (cytoplasm to periplasm)
   H+ [periplasm] + Sodium [cytosol] => H+ [cytosol] + Sodium [periplasm]
   Genes: BWG_RS03905 or BWG_RS05780

76. Sodium proton antiporter (H:NA is 1.5) (periplasm)
   3 H+ [periplasm] + 2 Sodium [cytosol] => 3 H+ [cytosol] + 2 Sodium [periplasm]
   Genes: BWG_RS05610

77. O2 transport via diffusion (periplasm)
   O2 [periplasm] <=> O2 [cytosol]
   Genes: none (spontaneous)

78. Phosphate reversible transport via symport (periplasm)
   H+ [periplasm] + Phosphate [periplasm] <=> H+ [cytosol] + Phosphate [cytosol]
   Genes: BWG_RS14970

79. Molybdate transport via ABC system (periplasm), EC 3.6.3.29
   ATP [cytosol] + H2O [cytosol] + Molybdate [periplasm] => ADP [cytosol] + H+ [cytosol] + Molybdate [cytosol] + Phosphate [cytosol]
   Genes: (BWG_RS03500 and modB [BWG_RS03505] and BWG_RS03510) or (BWG_RS12075 and BWG_RS12085 and BWG_RS12080 and BWG_RS19815) or (BWG_RS12075 and BWG_RS12090 and BWG_RS12085 and BWG_RS12080)

80. Phosphate transport via ABC system (uptake, periplasm), EC 3.6.3.27
   ATP [cytosol] + H2O [cytosol] + Phosphate [periplasm] => ADP [cytosol] + H+ [cytosol] + 2 Phosphate [cytosol]
   Genes: BWG_RS18835 and BWG_RS18830 and BWG_RS18840 and BWG_RS18845

81. SO2 transport via diffusion (periplasm)
   Sulfur dioxide [periplasm] <=> Sulfur dioxide [cytosol]
   Genes: none (spontaneous)

82. Selenate transport via proton symport (periplasm)
   2 H+ [periplasm] + Selenate [periplasm] => 2 H+ [cytosol] + Selenate [cytosol]
   Genes: BWG_RS12075 and BWG_RS12090 and BWG_RS12085 and BWG_RS12080

83. Selenate reductase
   Menaquinol 8 + Selenate => H2O + Menaquinone 8 + Selenite  (cytosol)
   Genes: BWG_RS07765 and BWG_RS07770 and BWG_RS07775 and BWG_RS07780

84. Selenate glutathione reductase
   4 Reduced glutathione + 2 H+ + Selenite => Selenodiglutathione + Oxidized glutathione + 3 H2O  (cytosol)

85. Selenate glutathione reductase II
   Selenodiglutathione + H+ + NADPH => Glutathiolselenolate + Reduced glutathione + NADP+  (cytosol)

86. Selenate glutathione reductase III
   Glutathiolselenolate + NADPH => Reduced glutathione + NADP+ + Selenide  (cytosol)

87. Arsenate reductase, EC 1.20.4.1
   Arsenate + 2 Reduced glutathione => Arsenite + Oxidized glutathione + H2O  (cytosol)
   Genes: BWG_RS17615 and BWG_RS05085

88. Selenite transport via proton symport (periplasm)
   H+ [periplasm] + Selenite [periplasm] => H+ [cytosol] + Selenite [cytosol]
   Genes: BWG_RS12075 and BWG_RS12090 and BWG_RS12085 and BWG_RS12080

89. Sulfate transport via ABC system (periplasm), EC 3.6.3.25
   ATP [cytosol] + H2O [cytosol] + Sulfate [periplasm] => ADP [cytosol] + H+ [cytosol] + Phosphate [cytosol] + Sulfate [cytosol]
   Genes: (BWG_RS12075 and BWG_RS12090 and BWG_RS12085 and BWG_RS12080) or (BWG_RS03500 and modB [BWG_RS03505] and BWG_RS03510) or (BWG_RS12075 and BWG_RS12085 and BWG_RS12080 and BWG_RS19815)

90. Sulfate transport in via proton symport (periplasm to cytoplasm)
   H+ [periplasm] + Sulfate [periplasm] => H+ [cytosol] + Sulfate [cytosol]
   Genes: BWG_RS05715

91. Thiosulfate transport via ABC system (periplasm), EC 3.6.3.25
   ATP [cytosol] + H2O [cytosol] + Thiosulfate [periplasm] => ADP [cytosol] + H+ [cytosol] + Phosphate [cytosol] + Thiosulfate [cytosol]
   Genes: (BWG_RS12075 and BWG_RS12090 and BWG_RS12085 and BWG_RS12080) or (BWG_RS12075 and BWG_RS12085 and BWG_RS12080 and BWG_RS19815)

92. Salmochelin S4 Fe III binding spontaneous
   Iron (Fe3+) + Salmochelin-S4 => Salmochelin-S4-Fe-III  (extracellular space)
   Genes: none (spontaneous)

93. Tungstate transport via ABC system (periplasm), EC 3.6.3.55
   ATP [cytosol] + H2O [cytosol] + Tungstate [periplasm] => ADP [cytosol] + H+ [cytosol] + Phosphate [cytosol] + Tungstate [cytosol]
   Genes: BWG_RS03500 and modB [BWG_RS03505] and BWG_RS03510

94. Salmochelin s2 Fe III sequestration
   Iron (Fe3+) + Salmochelin-S2 => Salmochelin-S2-Fe-III  (extracellular space)
   Genes: none (spontaneous)

95. Salmochelin S4 Fe III transport via ABC system periplasm
   ATP [cytosol] + H2O [cytosol] + Salmochelin-S4-Fe-III [periplasm] => ADP [cytosol] + H+ [cytosol] + Phosphate [cytosol] + Salmochelin-S4-Fe-III [cytosol]
   Genes: BWG_RS02610 and BWG_RS02590 and BWG_RS02600 and BWG_RS02595

96. Salmochelin s2 Fe III transport via ABC system periplasm
   ATP [cytosol] + H2O [cytosol] + Salmochelin-S2-Fe-III [periplasm] => ADP [cytosol] + H+ [cytosol] + Phosphate [cytosol] + Salmochelin-S2-Fe-III [cytosol]
   Genes: BWG_RS02610 and BWG_RS02590 and BWG_RS02600 and BWG_RS02595

97. Cadmium (Cd+2) ABC transporter (periplasm), EC 3.6.3.46, 3.6.3.3
   ATP [cytosol] + Cadmium [cytosol] + H2O [cytosol] => ADP [cytosol] + Cadmium [periplasm] + H+ [cytosol] + Phosphate [cytosol]
   Genes: zntA [BWG_RS17425]

98. Cadmium (+2) transport in via permease (no H+)
   Cadmium [periplasm] => Cadmium [cytosol]
   Genes: BWG_RS15230

99. Cadmium (Cd+2) transport out via proton antiport (periplasm)
   Cadmium [cytosol] + H+ [periplasm] => Cadmium [periplasm] + H+ [cytosol]
   Genes: BWG_RS19805 or BWG_RS03435

100. Cobalt (Co+2) transport out via proton antiport (periplasm)
   Co2+ [cytosol] + H+ [periplasm] => Co2+ [periplasm] + H+ [cytosol]
   Genes: BWG_RS03435 or BWG_RS19805

101. Cobalt transport in via permease (no H+)
   Co2+ [periplasm] => Co2+ [cytosol]
   Genes: BWG_RS15230 or BWG_RS19295

102. Cobalt (Co+2) ABC transporter (periplasm)
   ATP [cytosol] + Co2+ [cytosol] + H2O [cytosol] => ADP [cytosol] + Co2+ [periplasm] + H+ [cytosol] + Phosphate [cytosol]
   Genes: zntA [BWG_RS17425]

103. Potassium ABC transporter (periplasm), EC 3.6.3.10, 3.6.3.12
   ATP [cytosol] + H2O [cytosol] + Potassium [periplasm] => ADP [cytosol] + H+ [cytosol] + Potassium [cytosol] + Phosphate [cytosol]
   Genes: BWG_RS03140 and BWG_RS03135 and BWG_RS03130

104. Potassium transport out via proton antiport (periplasm)
   H+ [periplasm] + Potassium [cytosol] => H+ [cytosol] + Potassium [periplasm]
   Genes: BWG_RS05780 or BWG_RS03905 or BWG_RS16820 or BWG_RS00245

105. Potassium transport in via proton symport (periplasm)
   H+ [periplasm] + Potassium [periplasm] => H+ [cytosol] + Potassium [cytosol]
   Genes: (BWG_RS06215 and BWG_RS16510 and BWG_RS19450) or BWG_RS05970 or (BWG_RS06215 and BWG_RS16510 and BWG_RS06610) or trkD [BWG_RS18940]

106. Manganese (Mn+2) transport out via proton antiport (periplasm)
   H+ [periplasm] + Manganese [cytosol] => H+ [cytosol] + Manganese [periplasm]
   Genes: BWG_RS19805 or BWG_RS03435

107. Manganese transport in via permease (no H+)
   Manganese [periplasm] => Manganese [cytosol]
   Genes: BWG_RS15230

108. Nickel transport via ABC system (uptake, periplasm), EC 3.6.3.24
   ATP [cytosol] + H2O [cytosol] + Nickel [periplasm] => ADP [cytosol] + H+ [cytosol] + Nickel [cytosol] + Phosphate [cytosol]
   Genes: (BWG_RS17460 and BWG_RS17465 and BWG_RS17470 and BWG_RS17475 and BWG_RS17480) or BWG_RS21860

109. Nickle (Ni+2) ABC transporter (periplasm), EC 3.6.3.24
   ATP [cytosol] + H2O [cytosol] + Nickel [cytosol] => ADP [cytosol] + H+ [cytosol] + Nickel [periplasm] + Phosphate [cytosol]
   Genes: zntA [BWG_RS17425]

110. Nickel (+2) transport in via permease (no H+)
   Nickel [periplasm] => Nickel [cytosol]
   Genes: BWG_RS19295

111. Nickle (Ni+2) transport out via proton antiport (periplasm)
   H+ [periplasm] + Nickel [cytosol] => H+ [cytosol] + Nickel [periplasm]
   Genes: BWG_RS19805 or BWG_RS03435

112. Nitrite transport in via proton symport, reversible (periplasm)
   H+ [periplasm] + Nitrite [periplasm] <=> H+ [cytosol] + Nitrite [cytosol]
   Genes: BWG_RS16910 or BWG_RS05820

113. Nitrate transport in via nitrite antiport (periplasm)
   Nitrite [cytosol] + Nitrate [periplasm] => Nitrite [periplasm] + Nitrate [cytosol]
   Genes: BWG_RS05820

114. Zinc (Zn+2) transport out via proton antiport (periplasm)
   H+ [periplasm] + Zinc [cytosol] => H+ [cytosol] + Zinc [periplasm]
   Genes: BWG_RS19805 or BWG_RS03435

115. Zinc transport in via permease (no H+)
   Zinc [periplasm] => Zinc [cytosol]
   Genes: BWG_RS15230

116. Zinc (Zn+2) ABC transporter, efflux (periplasm), EC 3.6.3.5
   ATP [cytosol] + H2O [cytosol] + Zinc [cytosol] => ADP [cytosol] + H+ [cytosol] + Phosphate [cytosol] + Zinc [periplasm]
   Genes: zntA [BWG_RS17425]

117. Zinc (Zn+2) transport via ABC system (periplasm), EC 3.6.3.5
   ATP [cytosol] + H2O [cytosol] + Zinc [periplasm] => ADP [cytosol] + H+ [cytosol] + Phosphate [cytosol] + Zinc [cytosol]
   Genes: BWG_RS09200 and BWG_RS09210 and BWG_RS09205